Organism: Pseudomonas aeruginosa PAO1
General function: Involved in oxidation-reduction process
Specific function: Provides the precursors necessary for DNA synthesis. Catalyzes the biosynthesis of deoxyribonucleotides from the corresponding ribonucleotides. R1 contains the binding sites for both substrates and allosteric effectors and carries out the actual reduction of the ribonucleotide. It also provides redox- active cysteines

Gene Ontology
Component: macromolecular complex; protein complex; ribonucleoside-diphosphate reductase complex
Function: adenyl nucleotide binding; adenyl ribonucleotide binding; ATP binding; binding; catalytic activity; nucleoside binding; oxidoreductase activity; oxidoreductase activity, acting on CH or CH2 groups; oxidoreductase activity, acting on CH or CH2 groups, disulfide as acceptor; protein binding; purine nucleoside binding; ribonucleoside-diphosphate reductase activity
Process: cellular macromolecule metabolic process; DNA metabolic process; DNA replication; macromolecule metabolic process; metabolic process; oxidation reduction

Protein: Ribonucleoside-diphosphate reductase 1 subunit alpha (nrdA, PA1156); also called Protein B1, Ribonucleoside-diphosphate reductase 1 R1 subunit, Ribonucleotide reductase 1